A drug

Properties:
- Formula: 3NO3. 9H2O. Ga
- Exact mass: 416.9841
- Mol weight: 417.88

Efficacy:
- Regulator (calcium)

This drug is Gallium nitrate (USAN).
KEGG drug D00940
Also called: Ganite (TN)

Cross-references:
- CAS: 135886-70-3
- PubChem: 7848003
- LigandBox: D00940
